benzoyl-CoA biosynthesis

Source: MetaCyc pathway diagram

Identifier: PWY-6458

Processes:
1. H2O + (E)-cinnamoyl-CoA => 3-hydroxy-3-phenylpropanoyl-CoA
   catalysed by: EncI; cinnamoyl-CoA lyase / cinnamoyl-CoA hydratase
2. 3-hydroxy-3-phenylpropanoyl-CoA + NADP+ => H+ + NADPH + 3-oxo-3-phenylpropanoyl-CoA
3. coenzyme A + 3-oxo-3-phenylpropanoyl-CoA => acetyl-CoA + benzoyl-CoA
   catalysed by: FadA; 3-ketoacyl-CoA thiolase [peroxisome]; EncJ
